Ortholog: translation initiation factor 5
KEGG ortholog K03262
Symbol: EIF5

Pathways:
* Apoptosis - fly (map04214)

Functional classification:
* KEGG Orthology (KO) > Brite Hierarchies > Protein families: genetic information processing > Translation factors
* Translation factors > Eukaryotic type > Initiation factors > eIF-5

Genes in model organisms:
* Homo sapiens (human): EIF5
* Mus musculus (house mouse): Eif5
* Drosophila melanogaster (fruit fly): eIF5
* Caenorhabditis elegans (nematode): C37C3.2
* Saccharomyces cerevisiae (budding yeast): TIF5
* Arabidopsis thaliana (thale cress): AT1G36730, AT1G77840
* Rattus norvegicus (rat): Eif5, Eif5-ps6
* Danio rerio (zebrafish): eif5
* Schizosaccharomyces pombe (fission yeast): tif5
* Oryza sativa japonica (Japanese rice): 4346742, 9272123

Cross-references:
* COG: COG1601
* GO: 0003743

References:
* Asano K et al. Multiple roles for the C-terminal domain of eIF5 in translation initiation complex assembly and GTPase activation. EMBO J 20:2326-37 (2001) doi:10.1093/emboj/20.9.2326
* Valasek L et al. The yeast eIF3 subunits TIF32/a, NIP1/c, and eIF5 make critical connections with the 40S ribosome in vivo. Genes Dev 17:786-99 (2003) doi:10.1101/gad.1065403
